CNR1-OPRD1 complex
Homo sapiens, CORUM

Functions: G protein-coupled receptor signaling pathway; G protein-coupled opioid receptor signaling pathway; cannabinoid signaling pathway
Cell line: HEK-293 cells
Purification: bioluminescence resonance energy transfer
Reference: PMID 16682964

Subunits (2):
- CNR1 (cannabinoid receptor 1): Cannabinoid receptor 1
- OPRD1 (opioid receptor delta 1): Delta-type opioid receptor
